Receptor: Kcnj6
Organism: Mus musculus
Protein name: G protein-activated inward rectifier potassium channel 2

Ligands in cell-cell communication lists:
1. Gnb1 (Guanine nucleotide-binding protein G(I)/G(S)/G(T) subunit beta-1): listed by CellTalkDB; PMID 27074662
2. Gnb2 (Guanine nucleotide-binding protein G(I)/G(S)/G(T) subunit beta-2): listed by CellTalkDB; PMID 27074662
3. Gnb3 (Guanine nucleotide-binding protein G(I)/G(S)/G(T) subunit beta-3): listed by CellTalkDB; PMID 27074662
4. Gnb4 (Guanine nucleotide-binding protein subunit beta-4): listed by CellTalkDB; PMID 27074662
5. Gnb5 (Guanine nucleotide-binding protein subunit beta-5): listed by CellTalkDB; PMID 27074662
6. Gng10 (Guanine nucleotide-binding protein G(I)/G(S)/G(O) subunit gamma-10): listed by CellTalkDB; PMID 27074662
7. Gng11 (Guanine nucleotide-binding protein G(I)/G(S)/G(O) subunit gamma-11): listed by CellTalkDB; PMID 27074662
8. Gng12 (Guanine nucleotide-binding protein G(I)/G(S)/G(O) subunit gamma-12): listed by CellTalkDB; PMID 27074662
9. Gng13 (Guanine nucleotide-binding protein G(I)/G(S)/G(O) subunit gamma-13): listed by CellTalkDB; PMID 27074662
10. Gng2 (Guanine nucleotide-binding protein G(I)/G(S)/G(O) subunit gamma-2): listed by CellTalkDB; PMID 27074662
11. Gng3 (Guanine nucleotide-binding protein G(I)/G(S)/G(O) subunit gamma-3): listed by CellTalkDB; PMID 27074662
12. Gng4 (Guanine nucleotide-binding protein G(I)/G(S)/G(O) subunit gamma-4): listed by CellTalkDB; PMID 27074662
13. Gng5 (Guanine nucleotide-binding protein G(I)/G(S)/G(O) subunit gamma-5): listed by CellTalkDB; PMID 27074662
14. Gng7 (Guanine nucleotide-binding protein G(I)/G(S)/G(O) subunit gamma-7): listed by CellTalkDB; PMID 27074662
15. Gng8 (Guanine nucleotide-binding protein G(I)/G(S)/G(O) subunit gamma-8): listed by CellTalkDB; PMID 27074662
16. Sodium: listed by MEBOCOST; metabolite channel